Ortholog: protein dopey
KEGG ortholog K26680
Symbol: DOP1, DOPEY

Functional classification
- KEGG Orthology (KO) > Brite Hierarchies > Protein families: genetic information processing > Membrane trafficking
- Membrane trafficking > Endosome - Golgi transport > Others > Others

Genes in model organisms
- Homo sapiens (human): DOP1A, DOP1B
- Mus musculus (house mouse): Dop1a, Dop1b
- Drosophila melanogaster (fruit fly): CG15099
- Caenorhabditis elegans (nematode): pad-1
- Saccharomyces cerevisiae (budding yeast): DOP1
- Rattus norvegicus (rat): Dop1b, Dop1a
- Danio rerio (zebrafish): dop1b, dop1a
- Schizosaccharomyces pombe (fission yeast): dop1

Cross-references
- COG: COG5221

References
- Guipponi M et al. C21orf5, a novel human chromosome 21 gene, has a Caenorhabditis elegans ortholog (pad-1) required for embryonic patterning. Genomics 68:30-40 (2000) doi:10.1006/geno.2000.6250
- McGough IJ et al. SNX3-retromer requires an evolutionary conserved MON2:DOPEY2:ATP9A complex to mediate Wntless sorting and Wnt secretion. Nat Commun 9:3737 (2018) doi:10.1038/s41467-018-06114-3
- Gillingham AK et al. Mon2, a relative of large Arf exchange factors, recruits Dop1 to the Golgi apparatus. J Biol Chem 281:2273-80 (2006) doi:10.1074/jbc.M510176200
